a holo-[CloN5 prolyl-carrier protein] (cpd48672) in ModelSEED biochemistry

formula C14H26N3O8PR2S, charge 0; SMILES *[NH2+][C@@H](COP(=O)([O-])OCC(C)(C)[C@@H](O)C(=O)NCCC(=O)NCCS)C(*)=O

MetaCyc CloN5

Formed in:
- a holo-[CloN1 prolyl-carrier protein] + 1H-pyrrole-2-carbonyl-[CloN5 prolyl-carrier protein] <=> a holo-[CloN5 prolyl-carrier protein] (rxn57633)
Consumed in:
- (L-prolyl)adenylate + a holo-[CloN5 prolyl-carrier protein] <=> AMP + H+ (rxn58253)
- ATP + L-Proline + a holo-[CloN5 prolyl-carrier protein] <=> PPi + AMP (rxn58296)